Halcinonide
Mus musculus, Comparative Toxicogenomics Database, MeSH D006206

Effects on cell and tissue processes:
- Halcinonide promotes the reaction [INS protein results in increased establishment of protein localization to plasma membrane], in 3T3-L1 Cells (PMID 30591588)
- Halcinonide promotes the reaction [[INS protein results in increased establishment of protein localization to plasma membrane] which affects the localization of SLC2A4 protein], in 3T3-L1 Cells (PMID 30591588)
